EC 1.14.14.176: taxadiene 5alpha-hydroxylase (BRENDA)
Reaction: taxa-4,11-diene + [reduced NADPH-hemoprotein reductase] + O2 = taxa-4(20),11-dien-5alpha-ol + [oxidized NADPH-hemoprotein reductase] + H2O
Class: Oxidoreductases > Acting on paired donors, with incorporation or reduction of molecular oxygen > With reduced flavin or flavoprotein as one donor, and incorporation of one atom of oxygen into the other donor
Synonyms: 5alphaCYP, CYP725A4, EC 1.14.99.37, oxygenase, taxadiene 5-mono-, taxa-4(5),11(12)-diene 5-hydroxylase, taxa-4(5),11(12)-diene 5alpha-hydroxylase, taxadien-5alpha-hydroxylase, taxadiene 5-hydroxylase, taxadiene 5-monooxygenase, taxadiene synthase, taxadiene-5alpha-hydroxylase
BRENDA pathways: taxol biosynthesis
KEGG pathways: Biosynthesis of secondary metabolites; Diterpenoid biosynthesis
MetaCyc pathways: taxol biosynthesis

Protein in Taxus cuspidata: studied in [Wheeler 2001, Hefner 1996, Walker 2001]; T5aOH (Q6WG30) (expression in yeast and Sf9 system) [Jennewein 2004]; T5aOH (Q6WG30) [Rontein 2008, Edgar 2016, Sagwan-Barkdoll 2018, Rouck 2017, Walls 2020, Li 2019]
Reaction and mechanism in Taxus cuspidata: taxa-4,11-diene + [reduced NADPH-hemoprotein reductase] + O2 = taxa-4(20),11-dien-5alpha-ol + [oxidized NADPH-hemoprotein reductase] + H2O (requires P450, reaction includes rearrangement of the 4(5)-double bound to a 4(20)-double bond, possibly through allylic oxidation, proposed mechanism) [Hefner 1996]; taxa-4,11-diene + [reduced NADPH-hemoprotein reductase] + O2 = taxa-4(20),11-dien-5alpha-ol + [oxidized NADPH-hemoprotein reductase] + H2O (mechanism involving promiscuous radical abstraction with selective oxygen insertion) [Jennewein 2004]; taxa-4,11-diene + [reduced NADPH-hemoprotein reductase] + O2 = taxa-4(20),11-dien-5alpha-ol + [oxidized NADPH-hemoprotein reductase] + H2O (reaction mechanism) [Rontein 2008]
Natural substrates and products in Taxus cuspidata: taxa-4,11-diene + [reduced NADPH-hemoprotein reductase] + O2 -> taxa-4(20),11-dien-5alpha-ol + [oxidized NADPH-hemoprotein reductase] + H2O [Wheeler 2001, Walker 2001, Rontein 2008, Edgar 2016, Rouck 2017]; taxa-4,11-diene + [reduced NADPH-hemoprotein reductase] + O2 -> taxa-4(20),11-dien-5alpha-ol + [oxidized NADPH-hemoprotein reductase] + H2O (reaction is completely dependent on NADPH, enzyme catalyzes the first oxygenating step in taxol biosynthesis pathway) [Hefner 1996]; cDNAs encoding taxa-4(5),11(12)-diene synthase and CYP725A4 are introduced in Nicotiana sylvestris for specific expression in trichome cells. The co-expression does not lead to the production of the expected 5-hydroxytaxa-4(20),11(12)-diene. Instead, taxa-4(5),11(12)-diene is quantitatively converted to a novel taxane [Rontein 2008]; taxa-4(5),11(12)-diene + [reduced NADPH-hemoprotein reductase] + O2 -> 5(12)-oxa-3(11)-cyclotaxane + [oxidized NADPH-hemoprotein reductase] + H2O (hydroxylation of the C-5alpha is the first of the oxidations resulting in taxol; product: OCT is a cyclic ether) [Rontein 2008]; taxadiene + [reduced NADPH-hemoprotein reductase] + O2 -> taxadiene-5alpha-ol + [oxidized NADPH-hemoprotein reductase] + H2O [Sagwan-Barkdoll 2018]
Substrates and products in Taxus cuspidata: taxa-4,11-diene + [reduced NADPH-hemoprotein reductase] + O2 -> taxa-4(20),11-dien-5alpha-ol + [oxidized NADPH-hemoprotein reductase] + H2O (reaction is completely dependent on NADPH) [Hefner 1996]; taxa-4(20),11(12)-diene + [reduced NADPH-hemoprotein reductase] + O2 -> taxa-4(20),11(12)-dien-5alpha-ol + [oxidized NADPH-hemoprotein reductase] + H2O (preferred substrate) [Jennewein 2004]; taxa-4(5),11(12)-diene + [reduced NADPH-hemoprotein reductase] + O2 -> taxa-4(20),11(12)-dien-5alpha-ol + [oxidized NADPH-hemoprotein reductase] + H2O [Jennewein 2004]; the recombinant enzyme produces 5(12)-oxa-3(11)-cyclotaxane, a tritiated oxidized taxane, instead of taxa-4(20),11-dien-5alpha-ol, structural analysis of the compound, overview [Rontein 2008]
Cofactors in Taxus cuspidata: NADPH (absolutely required) [Hefner 1996]; NADPH [Rontein 2008]
Activators (+) in Taxus cuspidata: FAD (saturating amounts increase activity) [Hefner 1996]; FMN (saturating amounts increase activity) [Hefner 1996]
Inhibitors (-) in Taxus cuspidata: clotrimazole (0.003 mM, complete inhibition) [Hefner 1996]; CO (inhibits taxadiene hydroxylation in the dark, inhihibition is partially reversed by blue light at 450 nm) [Hefner 1996]; cytochrome c (0.4 mM, 50% inhibition) [Hefner 1996]; miconazole (0.003 mM, complete inhibition) [Hefner 1996]
KM in Taxus cuspidata: 0.006 mM for taxa-4,11-diene (approx. value) [Hefner 1996]; 0.016 mM for taxa-4(20),11(12)-diene (pH 7.5) [Jennewein 2004]; 0.024 mM for taxa-4(5),11(12)-diene (pH 7.5) [Jennewein 2004]; 0.0069 mM for taxa-4(5),11(12)-diene [Rontein 2008]
Localisation in Taxus cuspidata: microsome [Wheeler 2001, Jennewein 2004]; microsome (70% activity resides in light membrane fraction, approx. 25% in dense membrane fraction) [Hefner 1996]; membrane [Rouck 2017]
Source tissue in Taxus cuspidata: cell suspension culture [Wheeler 2001, Hefner 1996]; leaf [Rontein 2008]; needle [Li 2019]
pH optimum in Taxus cuspidata: 7.2 (activity in extracts, approx. 50% of maximal activity at pH 6.2 and pH 8.2) [Hefner 1996]
Temperature optimum in Taxus cuspidata: 30 °C (assay at) [Rontein 2008]
Cloning in Taxus cuspidata: cDNAs encoding taxa-4(5),11(12)-diene synthase and CYP725A4 are introduced in Nicotiana sylvestris for specific expression in trichome cells. Production of truncated TS in Escherichia coli. The TS cDNA coding for a protein truncated at the N-terminus at amino acid position 75 is cloned in the pET-30b expression vector. Furthermore, CYP725A4 is expressed in yeast. [Rontein 2008]; CYP725A4, DNA and amino acid sequence determination and analysis, expression in the Saccharomyces cerevisiae WAT11 strain containing the Arabidopsis reductase ATR1, and co-expression in Nicotiana sylvestris with taxa-4(5),11(12)-diene synthase, which does not lead to 5alpha-hydroxytaxa-4(20),11(12)-diene, but to formation of 5(12)-oxa-3(11)-cyclotaxane, a tritiated oxidized taxane, structural analysis of the compound, phenotype, overview [Rontein 2008]; expressed in Saccharomyces cerevisiae and Escherichia coli [Edgar 2016]; expressed in Escherichia coli C41(DE3) cells [Sagwan-Barkdoll 2018]; expressed in Escherichia coli BL21 (DE3) cells [Rouck 2017]
Purification in Taxus cuspidata: Ni-NTA resin column chromatography [Rouck 2017]
Application in Taxus cuspidata: medicine (enzyme may be useful in the biological production of the potent antimitotic drug taxol which shows activity against a range of cancers) [Hefner 1996, Walker 2001]; drug development (paclitaxel is a successful anticancer drug) [Rontein 2008]; synthesis (engineered biosynthetic pathway for taxane production in Saccharomyces cerevisiae via chromosomal integration of Taxus cuspidata CYP725A4 and CPR genes. When expressed in the Saccharomyces cerevisiae strain, a potential T5alphaol isomer is the predominant product with maximum titers of 24 and 31 mg/l at micro and 1 l bioreactor scale, respectively. Total oxygenated taxane titers are improved to 78 mg/l and the acetylated acetylated T5alpha product is detected with a final titer of 3.7 mg/l) [Walls 2020]; synthesis (expression of taxadiene synthase, taxadiene-5alpha-hydroxylase, and cytochrome P450 reductase in Nicotiana benthamiana. Using a chloroplastic compartmentalized metabolic engineering strategy and enhancement of isoprenoid precursors, the engineered plants can produce taxadiene and taxadiene-5alpha-ol at 56.6 microg/g fresh weight and 1.3 microg /g fresh weight, respectively) [Li 2019]
Names used in Taxus cuspidata: CYP725A4 [Rontein 2008, Edgar 2016, Sagwan-Barkdoll 2018, Rouck 2017, Walls 2020]; taxa-4(5),11(12)-diene 5-hydroxylase [Rontein 2008]; taxa-4(5),11(12)-diene 5alpha-hydroxylase [Rontein 2008]; 5alphaCYP [Edgar 2016]; taxadiene-5alpha-hydroxylase [Edgar 2016, Rouck 2017]

Protein in Taxus brevifolia: studied in [Hefner 1996, Walker 2001, Biggs 2016]
Reaction and mechanism in Taxus brevifolia: taxa-4,11-diene + [reduced NADPH-hemoprotein reductase] + O2 = taxa-4(20),11-dien-5alpha-ol + [oxidized NADPH-hemoprotein reductase] + H2O (requires P450, reaction includes rearrangement of the 4(5)-double bound to a 4(20)-double bond, possibly through allylic oxidation, proposed mechanism) [Hefner 1996]
Natural substrates and products in Taxus brevifolia: taxa-4,11-diene + [reduced NADPH-hemoprotein reductase] + O2 -> taxa-4(20),11-dien-5alpha-ol + [oxidized NADPH-hemoprotein reductase] + H2O (reaction is completely dependent on NADPH, enzyme catalyzes the first oxygenating step in taxol biosynthesis pathway) [Hefner 1996]; taxa-4,11-diene + [reduced NADPH-hemoprotein reductase] + O2 -> taxa-4(20),11-dien-5alpha-ol + [oxidized NADPH-hemoprotein reductase] + H2O [Walker 2001, Biggs 2016]
Substrates and products in Taxus brevifolia: taxa-4,11-diene + [reduced NADPH-hemoprotein reductase] + O2 -> taxa-4(20),11-dien-5alpha-ol + [oxidized NADPH-hemoprotein reductase] + H2O (reaction is completely dependent on NADPH) [Hefner 1996]
Cofactors in Taxus brevifolia: NADPH (absolutely required) [Hefner 1996]
Activators (+) in Taxus brevifolia: FAD (saturating amounts increase activity) [Hefner 1996]; FMN (saturating amounts increase activity) [Hefner 1996]
Inhibitors (-) in Taxus brevifolia: clotrimazole (0.003 mM, complete inhibition) [Hefner 1996]; CO (inhibits taxadiene hydroxylation in the dark, inhihibition is partially reversed by blue light at 450 nm) [Hefner 1996]; cytochrome c (0.4 mM, 50% inhibition) [Hefner 1996]; miconazole (0.003 mM, complete inhibition) [Hefner 1996]
KM in Taxus brevifolia: 0.006 mM for taxa-4,11-diene (approx. value) [Hefner 1996]
Localisation in Taxus brevifolia: microsome (70% activity resides in light membrane fraction, approx. 25% in dense membrane fraction) [Hefner 1996]
Source tissue in Taxus brevifolia: stem [Hefner 1996]
pH optimum in Taxus brevifolia: 7.2 (activity in extracts, approx. 50% of maximal activity at pH 6.2 and pH 8.2) [Hefner 1996]
Cloning in Taxus brevifolia: expressed in Escherichia coli BL21(DE3) cells [Biggs 2016]
Purification in Taxus brevifolia: Ni-NTA column chromatography [Biggs 2016]
Application in Taxus brevifolia: medicine (enzyme may be useful in the biological production of the potent antimitotic drug taxol which shows activity against a range of cancers) [Hefner 1996, Walker 2001]
Names used in Taxus brevifolia: CYP725A4 [Biggs 2016]; taxa-4(5),11(12)-diene 5-hydroxylase [Biggs 2016]

Protein in Taxus sp.: studied in [Edgar 2017]
Natural substrates and products in Taxus sp.: taxa-4(20)-11(12)-diene + AH2 + O2 -> ? [Edgar 2017]; taxa-4,11-diene + [reduced NADPH-hemoprotein reductase] + O2 -> taxa-4(20),11(12)-dien-5alpha-ol + [oxidized NADPH-hemoprotein reductase] + H2O [Edgar 2017]
Names used in Taxus sp.: CYP725A4 [Edgar 2017]; taxadien-5alpha-hydroxylase [Edgar 2017]; taxadiene synthase [Edgar 2017]

References:
[Wheeler 2001] Wheeler, A.L.; Long, R.M.; Ketchum, R.E.B.; Rithner, C.D.; Williams, R.M.; Croteau, R. Taxol biosynthesis: differential transformations of taxadien-5alpha-ol and its acetate ester by cytochrome P450 hydroxylases from Taxus suspension cells (2001), Arch. Biochem. Biophys., 390, 265-278.
[Hefner 1996] Hefner, J.; Rubenstein, S.M.; Ketchum, R.E.B.; Gibson, D.M.; Williams, R.M.; Croteau, R. Cytochrome P450-catalyzed hydroxylation of taxa-4(5),11(12)-diene to taxa-4(20),11(12)-dien-5alpha-ol: the first oxygenation step in taxol biosynthesis (1996), Chem. Biol., 3, 479-489.
[Walker 2001] Walker, K.; Croteau, R. Taxol biosynthetic genes (2001), Phytochemistry, 58, 1-7.
[Jennewein 2004] Jennewein, S.; Long, R.M.; Williams, R.M.; Croteau, R. Cytochrome p450 taxadiene 5alpha-hydroxylase, a mechanistically unusual monooxygenase catalyzing the first oxygenation step of taxol biosynthesis (2004), Chem. Biol., 11, 379-387.
[Rontein 2008] Rontein, D.; Onillon, S.; Herbette, G.; Lesot, A.; Werck-Reichhart, D.; Sallaud, C.; Tissier, A. CYP725A4 from yew catalyzes complex structural rearrangement of taxa-4(5),11(12)-diene into the yclic ether 5(12)-oxa-3(11)-cyclotaxane (2008), J. Biol. Chem., 283, 6067-6075.
[Biggs 2016] Biggs, B.W.; Rouck, J.E.; Kambalyal, A.; Arnold, W.; Lim, C.G.; De Mey, M.; ONeil-Johnson, M.; Starks, C.M.; Das, A.; Ajikumar, P.K. Orthogonal assays clarify the oxidative biochemistry of taxol P450 CYP725A4 (2016), ACS Chem. Biol., 11, 1445-1451 .
[Edgar 2016] Edgar, S.; Zhou, K.; Qiao, K.; King, J.R.; Simpson, J.H.; Stephanopoulos, G. Mechanistic insights into taxadiene epoxidation by taxadiene-5alpha-hydroxylase (2016), ACS Chem. Biol., 11, 460-469 .
[Edgar 2017] Edgar, S.; Li, F.S.; Qiao, K.; Weng, J.K.; Stephanopoulos, G. Engineering of taxadiene synthase for improved selectivity and yield of a key taxol biosynthetic intermediate (2017), ACS Synth. Biol., 6, 201-205 .
[Sagwan-Barkdoll 2018] Sagwan-Barkdoll, L.; Anterola, A.M. Taxadiene-5alpha-ol is a minor product of CYP725A4 when expressed in Escherichia coli (2018), Biotechnol. Appl. Biochem., 65, 294-305 .
[Rouck 2017] Rouck, J.E.; Biggs, B.W.; Kambalyal, A.; Arnold, W.R.; De Mey, M.; Ajikumar, P.K.; Das, A. Heterologous expression and characterization of plant taxadiene-5alpha-hydroxylase (CYP725A4) in Escherichia coli (2017), Protein Expr. Purif., 132, 60-67 .
[Walls 2020] Walls, L.E.; Malci, K.; Nowrouzi, B.; Li, R.; d'Espaux, L.; Wong, J.; Dennis, J.A.; Semiao, A.J.C.; Wallace, S.; Martinez, J.L.; Keasling, J.D.; Rios-Solis, L. Optimising the biosynthesis of oxygenated and acetylated taxol precursors in Saccharomyces cerevisiae using advanced bioprocessing strategies (2020), Biotechnol. Bioeng., 118, 279-293 .
[Li 2019] Li, J.; Mutanda, I.; Wang, K.; Yang, L.; Wang, J.; Wang, Y. Chloroplastic metabolic engineering coupled with isoprenoid pool enhancement for committed taxanes biosynthesis in Nicotiana benthamiana (2019), Nat. Commun., 10, 4850 .